A human gene variant entry

[Variations]
  mutations; OmimVar: 162330

[Networks]
  KISS1-GnRH-LH/FSH-E2 signaling (nt06323)
  Neuroactive ligand signaling (nt06544)

[Diseases]
  Hypogonadotropic hypogonadism (H00255)

This variant is TAC3 mutation.
KEGG variant 6866v1, Homo sapiens
Type: Loss of function
Gene: TAC3  tachykinin-3 isoform 1 preproprotein

[References]
  Gianetti E et al. TAC3/TACR3 mutations reveal preferential activation of gonadotropin-releasing hormone release by neurokinin B in neonatal life followed by reversal in adulthood. J Clin Endocrinol Metab 95:2857-67 (2010) doi:10.1210/jc.2009-2320
  Topaloglu AK et al. TAC3 and TACR3 mutations in familial hypogonadotropic hypogonadism reveal a key role for Neurokinin B in the central control of reproduction. Nat Genet 41:354-8 (2009) doi:10.1038/ng.306
